Phosphatidylinositol signaling system in Rhodotorula toruloides (part 2 of 2)
Subsystem of rhto, a genome-scale metabolic model of Rhodotorula toruloides. It holds 211 reactions and 19 genes.

- H2O + 1-phosphatidyl-1D-myo-inositol 3-phosphate (1-18:0, 2-18:1) → phosphate + 1-phosphatidyl-1D-myo-inositol (1-18:0, 2-18:1) in the Golgi membrane. PI 3-P phosphatase (1-18:0, 2-18:1), Golgi membrane (EC 3.1.3.-), encoded by RHTO_03093 or RHTO_06596. Included by getModelFromHomology
- ATP + 1-phosphatidyl-1D-myo-inositol (1-18:0, 2-18:1) → H+ + ADP + 1-phosphatidyl-1D-myo-inositol 4-phosphate (1-18:0, 2-18:1) in the Golgi membrane. phosphatidylinositol 4-kinase (1-18:0, 2-18:1), Golgi membrane (EC 2.7.1.67), encoded by (RHTO_04987 and RHTO_02780) or RHTO_03971. Included by getModelFromHomology
- H2O + 1-phosphatidyl-1D-myo-inositol 4-phosphate (1-18:0, 2-18:1) → phosphate + 1-phosphatidyl-1D-myo-inositol (1-18:0, 2-18:1) in the Golgi membrane. PI 4-P phosphatase (1-18:0, 2-18:1), Golgi membrane (EC 3.1.3.-), encoded by RHTO_03093 or RHTO_06596. Included by getModelFromHomology
- H2O + 1-phosphatidyl-1D-myo-inositol 3-phosphate (1-18:1, 2-18:1) → phosphate + 1-phosphatidyl-1D-myo-inositol (1-18:1, 2-18:1) in the Golgi membrane. PI 3-P phosphatase (1-18:1, 2-18:1), Golgi membrane (EC 3.1.3.-), encoded by RHTO_03093 or RHTO_06596. Included by getModelFromHomology
- ATP + 1-phosphatidyl-1D-myo-inositol (1-18:1, 2-18:1) → H+ + ADP + 1-phosphatidyl-1D-myo-inositol 4-phosphate (1-18:1, 2-18:1) in the Golgi membrane. phosphatidylinositol 4-kinase (1-18:1, 2-18:1), Golgi membrane (EC 2.7.1.67), encoded by (RHTO_04987 and RHTO_02780) or RHTO_03971. Included by getModelFromHomology
- H2O + 1-phosphatidyl-1D-myo-inositol 4-phosphate (1-18:1, 2-18:1) → phosphate + 1-phosphatidyl-1D-myo-inositol (1-18:1, 2-18:1) in the Golgi membrane. PI 4-P phosphatase (1-18:1, 2-18:1), Golgi membrane (EC 3.1.3.-), encoded by RHTO_03093 or RHTO_06596. Included by getModelFromHomology
- H2O + 1-phosphatidyl-1D-myo-inositol 3,5-bisphosphate (1-16:0, 2-16:1) → 1-phosphatidyl-1D-myo-inositol 3-phosphate (1-16:0, 2-16:1) + phosphate in the cell envelope. PI 3,5-P2 phosphatase (1-16:0, 2-16:1), cell envelope (EC 3.1.3.-, 3.1.3.36), encoded by RHTO_02876 or RHTO_02964. Included by getModelFromHomology
- H2O + 1-phosphatidyl-1D-myo-inositol 3-phosphate (1-16:0, 2-16:1) → 1-phosphatidyl-1D-myo-inositol (1-16:0, 2-16:1) + phosphate in the cell envelope. PI 3-P phosphatase (1-16:0, 2-16:1), cell envelope (EC 3.1.3.-, 3.1.3.36), encoded by RHTO_02876 or RHTO_02964. Included by getModelFromHomology
- ATP + 1-phosphatidyl-1D-myo-inositol (1-16:0, 2-16:1) → H+ + ADP + 1-phosphatidyl-1D-myo-inositol 4-phosphate (1-16:0, 2-16:1) in the cell envelope. phosphatidylinositol 4-kinase (1-16:0, 2-16:1), cell envelope (EC 2.7.1.67), encoded by RHTO_02338 or RHTO_02780 or RHTO_03971. Included by getModelFromHomology
- ATP + 1-phosphatidyl-1D-myo-inositol 4-phosphate (1-16:0, 2-16:1) → H+ + ADP + 1-phosphatidyl-1D-myo-inositol 4,5-bisphosphate (1-16:0, 2-16:1) in the cell envelope. PI 4-P 5-kinase (1-16:0, 2-16:1), cell envelope (EC 2.7.1.68), encoded by RHTO_00646. Included by getModelFromHomology
- 1-phosphatidyl-1D-myo-inositol 4,5-bisphosphate (1-16:0, 2-16:1) + H2O → 1-phosphatidyl-1D-myo-inositol 4-phosphate (1-16:0, 2-16:1) + phosphate in the cell envelope. PI 4,5-P2 phosphatase (1-16:0, 2-16:1), cell envelope (EC 3.1.3.-, 3.1.3.36), encoded by RHTO_02876 or RHTO_02964. Included by getModelFromHomology
- 1-phosphatidyl-1D-myo-inositol 4-phosphate (1-16:0, 2-16:1) + H2O → 1-phosphatidyl-1D-myo-inositol (1-16:0, 2-16:1) + phosphate in the cell envelope. PI 4-P phosphatase (1-16:0, 2-16:1), cell envelope (EC 3.1.3.-, 3.1.3.36), encoded by RHTO_02876 or RHTO_02964. Included by getModelFromHomology
- H2O + 1-phosphatidyl-1D-myo-inositol 3,5-bisphosphate (1-16:1, 2-16:1) → phosphate + 1-phosphatidyl-1D-myo-inositol 3-phosphate (1-16:1, 2-16:1) in the cell envelope. PI 3,5-P2 phosphatase (1-16:1, 2-16:1), cell envelope (EC 3.1.3.-, 3.1.3.36), encoded by RHTO_02876 or RHTO_02964. Included by getModelFromHomology
- H2O + 1-phosphatidyl-1D-myo-inositol 3-phosphate (1-16:1, 2-16:1) → 1-phosphatidyl-1D-myo-inositol (1-16:1, 2-16:1) + phosphate in the cell envelope. PI 3-P phosphatase (1-16:1, 2-16:1), cell envelope (EC 3.1.3.-, 3.1.3.36), encoded by RHTO_02876 or RHTO_02964. Included by getModelFromHomology
- ATP + 1-phosphatidyl-1D-myo-inositol (1-16:1, 2-16:1) → H+ + ADP + 1-phosphatidyl-1D-myo-inositol 4-phosphate (1-16:1, 2-16:1) in the cell envelope. phosphatidylinositol 4-kinase (1-16:1, 2-16:1), cell envelope (EC 2.7.1.67), encoded by RHTO_02338 or RHTO_02780 or RHTO_03971. Included by getModelFromHomology
- ATP + 1-phosphatidyl-1D-myo-inositol 4-phosphate (1-16:1, 2-16:1) → H+ + ADP + 1-phosphatidyl-1D-myo-inositol 4,5-bisphosphate (1-16:1, 2-16:1) in the cell envelope. PI 4-P 5-kinase (1-16:1, 2-16:1), cell envelope (EC 2.7.1.68), encoded by RHTO_00646. Included by getModelFromHomology
- 1-phosphatidyl-1D-myo-inositol 4,5-bisphosphate (1-16:1, 2-16:1) + H2O → 1-phosphatidyl-1D-myo-inositol 4-phosphate (1-16:1, 2-16:1) + phosphate in the cell envelope. PI 4,5-P2 phosphatase (1-16:1, 2-16:1), cell envelope (EC 3.1.3.-, 3.1.3.36), encoded by RHTO_02876 or RHTO_02964. Included by getModelFromHomology
- 1-phosphatidyl-1D-myo-inositol 4-phosphate (1-16:1, 2-16:1) + H2O → 1-phosphatidyl-1D-myo-inositol (1-16:1, 2-16:1) + phosphate in the cell envelope. PI 4-P phosphatase (1-16:1, 2-16:1), cell envelope (EC 3.1.3.-, 3.1.3.36), encoded by RHTO_02876 or RHTO_02964. Included by getModelFromHomology
- H2O + 1-phosphatidyl-1D-myo-inositol 3,5-bisphosphate (1-18:0, 2-16:1) → phosphate + 1-phosphatidyl-1D-myo-inositol 3-phosphate (1-18:0, 2-16:1) in the cell envelope. PI 3,5-P2 phosphatase (1-18:0, 2-16:1), cell envelope (EC 3.1.3.-, 3.1.3.36), encoded by RHTO_02876 or RHTO_02964. Included by getModelFromHomology
- H2O + 1-phosphatidyl-1D-myo-inositol 3-phosphate (1-18:0, 2-16:1) → 1-phosphatidyl-1D-myo-inositol (1-18:0, 2-16:1) + phosphate in the cell envelope. PI 3-P phosphatase (1-18:0, 2-16:1), cell envelope (EC 3.1.3.-, 3.1.3.36), encoded by RHTO_02876 or RHTO_02964. Included by getModelFromHomology
- ATP + 1-phosphatidyl-1D-myo-inositol (1-18:0, 2-16:1) → H+ + ADP + 1-phosphatidyl-1D-myo-inositol 4-phosphate (1-18:0, 2-16:1) in the cell envelope. phosphatidylinositol 4-kinase (1-18:0, 2-16:1), cell envelope (EC 2.7.1.67), encoded by RHTO_02338 or RHTO_02780 or RHTO_03971. Included by getModelFromHomology
- ATP + 1-phosphatidyl-1D-myo-inositol 4-phosphate (1-18:0, 2-16:1) → H+ + ADP + 1-phosphatidyl-1D-myo-inositol 4,5-bisphosphate (1-18:0, 2-16:1) in the cell envelope. PI 4-P 5-kinase (1-18:0, 2-16:1), cell envelope (EC 2.7.1.68), encoded by RHTO_00646. Included by getModelFromHomology
- 1-phosphatidyl-1D-myo-inositol 4,5-bisphosphate (1-18:0, 2-16:1) + H2O → 1-phosphatidyl-1D-myo-inositol 4-phosphate (1-18:0, 2-16:1) + phosphate in the cell envelope. PI 4,5-P2 phosphatase (1-18:0, 2-16:1), cell envelope (EC 3.1.3.-, 3.1.3.36), encoded by RHTO_02876 or RHTO_02964. Included by getModelFromHomology
- 1-phosphatidyl-1D-myo-inositol 4-phosphate (1-18:0, 2-16:1) + H2O → 1-phosphatidyl-1D-myo-inositol (1-18:0, 2-16:1) + phosphate in the cell envelope. PI 4-P phosphatase (1-18:0, 2-16:1), cell envelope (EC 3.1.3.-, 3.1.3.36), encoded by RHTO_02876 or RHTO_02964. Included by getModelFromHomology
- H2O + 1-phosphatidyl-1D-myo-inositol 3,5-bisphosphate (1-18:1, 2-16:1) → phosphate + 1-phosphatidyl-1D-myo-inositol 3-phosphate (1-18:1, 2-16:1) in the cell envelope. PI 3,5-P2 phosphatase (1-18:1, 2-16:1), cell envelope (EC 3.1.3.-, 3.1.3.36), encoded by RHTO_02876 or RHTO_02964. Included by getModelFromHomology
- H2O + 1-phosphatidyl-1D-myo-inositol 3-phosphate (1-18:1, 2-16:1) → 1-phosphatidyl-1D-myo-inositol (1-18:1, 2-16:1) + phosphate in the cell envelope. PI 3-P phosphatase (1-18:1, 2-16:1), cell envelope (EC 3.1.3.-, 3.1.3.36), encoded by RHTO_02876 or RHTO_02964. Included by getModelFromHomology
- ATP + 1-phosphatidyl-1D-myo-inositol (1-18:1, 2-16:1) → H+ + ADP + 1-phosphatidyl-1D-myo-inositol 4-phosphate (1-18:1, 2-16:1) in the cell envelope. phosphatidylinositol 4-kinase (1-18:1, 2-16:1), cell envelope (EC 2.7.1.67), encoded by RHTO_02338 or RHTO_02780 or RHTO_03971. Included by getModelFromHomology
- ATP + 1-phosphatidyl-1D-myo-inositol 4-phosphate (1-18:1, 2-16:1) → H+ + ADP + 1-phosphatidyl-1D-myo-inositol 4,5-bisphosphate (1-18:1, 2-16:1) in the cell envelope. PI 4-P 5-kinase (1-18:1, 2-16:1), cell envelope (EC 2.7.1.68), encoded by RHTO_00646. Included by getModelFromHomology
- 1-phosphatidyl-1D-myo-inositol 4,5-bisphosphate (1-18:1, 2-16:1) + H2O → 1-phosphatidyl-1D-myo-inositol 4-phosphate (1-18:1, 2-16:1) + phosphate in the cell envelope. PI 4,5-P2 phosphatase (1-18:1, 2-16:1), cell envelope (EC 3.1.3.-, 3.1.3.36), encoded by RHTO_02876 or RHTO_02964. Included by getModelFromHomology
- 1-phosphatidyl-1D-myo-inositol 4-phosphate (1-18:1, 2-16:1) + H2O → 1-phosphatidyl-1D-myo-inositol (1-18:1, 2-16:1) + phosphate in the cell envelope. PI 4-P phosphatase (1-18:1, 2-16:1), cell envelope (EC 3.1.3.-, 3.1.3.36), encoded by RHTO_02876 or RHTO_02964. Included by getModelFromHomology
- H2O + 1-phosphatidyl-1D-myo-inositol 3,5-bisphosphate (1-16:0, 2-18:1) → phosphate + 1-phosphatidyl-1D-myo-inositol 3-phosphate (1-16:0, 2-18:1) in the cell envelope. PI 3,5-P2 phosphatase (1-16:0, 2-18:1), cell envelope (EC 3.1.3.-, 3.1.3.36), encoded by RHTO_02876 or RHTO_02964. Included by getModelFromHomology
- H2O + 1-phosphatidyl-1D-myo-inositol 3-phosphate (1-16:0, 2-18:1) → 1-phosphatidyl-1D-myo-inositol (1-16:0, 2-18:1) + phosphate in the cell envelope. PI 3-P phosphatase (1-16:0, 2-18:1), cell envelope (EC 3.1.3.-, 3.1.3.36), encoded by RHTO_02876 or RHTO_02964. Included by getModelFromHomology
- ATP + 1-phosphatidyl-1D-myo-inositol (1-16:0, 2-18:1) → H+ + ADP + 1-phosphatidyl-1D-myo-inositol 4-phosphate (1-16:0, 2-18:1) in the cell envelope. phosphatidylinositol 4-kinase (1-16:0, 2-18:1), cell envelope (EC 2.7.1.67), encoded by RHTO_02338 or RHTO_02780 or RHTO_03971. Included by getModelFromHomology
- ATP + 1-phosphatidyl-1D-myo-inositol 4-phosphate (1-16:0, 2-18:1) → H+ + ADP + 1-phosphatidyl-1D-myo-inositol 4,5-bisphosphate (1-16:0, 2-18:1) in the cell envelope. PI 4-P 5-kinase (1-16:0, 2-18:1), cell envelope (EC 2.7.1.68), encoded by RHTO_00646. Included by getModelFromHomology
- 1-phosphatidyl-1D-myo-inositol 4,5-bisphosphate (1-16:0, 2-18:1) + H2O → 1-phosphatidyl-1D-myo-inositol 4-phosphate (1-16:0, 2-18:1) + phosphate in the cell envelope. PI 4,5-P2 phosphatase (1-16:0, 2-18:1), cell envelope (EC 3.1.3.-, 3.1.3.36), encoded by RHTO_02876 or RHTO_02964. Included by getModelFromHomology
- 1-phosphatidyl-1D-myo-inositol 4-phosphate (1-16:0, 2-18:1) + H2O → 1-phosphatidyl-1D-myo-inositol (1-16:0, 2-18:1) + phosphate in the cell envelope. PI 4-P phosphatase (1-16:0, 2-18:1), cell envelope (EC 3.1.3.-, 3.1.3.36), encoded by RHTO_02876 or RHTO_02964. Included by getModelFromHomology
- H2O + 1-phosphatidyl-1D-myo-inositol 3,5-bisphosphate (1-16:1, 2-18:1) → phosphate + 1-phosphatidyl-1D-myo-inositol 3-phosphate (1-16:1, 2-18:1) in the cell envelope. PI 3,5-P2 phosphatase (1-16:1, 2-18:1), cell envelope (EC 3.1.3.-, 3.1.3.36), encoded by RHTO_02876 or RHTO_02964. Included by getModelFromHomology
- H2O + 1-phosphatidyl-1D-myo-inositol 3-phosphate (1-16:1, 2-18:1) → 1-phosphatidyl-1D-myo-inositol (1-16:1, 2-18:1) + phosphate in the cell envelope. PI 3-P phosphatase (1-16:1, 2-18:1), cell envelope (EC 3.1.3.-, 3.1.3.36), encoded by RHTO_02876 or RHTO_02964. Included by getModelFromHomology
- ATP + 1-phosphatidyl-1D-myo-inositol (1-16:1, 2-18:1) → H+ + ADP + 1-phosphatidyl-1D-myo-inositol 4-phosphate (1-16:1, 2-18:1) in the cell envelope. phosphatidylinositol 4-kinase (1-16:1, 2-18:1), cell envelope (EC 2.7.1.67), encoded by RHTO_02338 or RHTO_02780 or RHTO_03971. Included by getModelFromHomology
- ATP + 1-phosphatidyl-1D-myo-inositol 4-phosphate (1-16:1, 2-18:1) → H+ + ADP + 1-phosphatidyl-1D-myo-inositol 4,5-bisphosphate (1-16:1, 2-18:1) in the cell envelope. PI 4-P 5-kinase (1-16:1, 2-18:1), cell envelope (EC 2.7.1.68), encoded by RHTO_00646. Included by getModelFromHomology
- 1-phosphatidyl-1D-myo-inositol 4,5-bisphosphate (1-16:1, 2-18:1) + H2O → 1-phosphatidyl-1D-myo-inositol 4-phosphate (1-16:1, 2-18:1) + phosphate in the cell envelope. PI 4,5-P2 phosphatase (1-16:1, 2-18:1), cell envelope (EC 3.1.3.-, 3.1.3.36), encoded by RHTO_02876 or RHTO_02964. Included by getModelFromHomology
- 1-phosphatidyl-1D-myo-inositol 4-phosphate (1-16:1, 2-18:1) + H2O → 1-phosphatidyl-1D-myo-inositol (1-16:1, 2-18:1) + phosphate in the cell envelope. PI 4-P phosphatase (1-16:1, 2-18:1), cell envelope (EC 3.1.3.-, 3.1.3.36), encoded by RHTO_02876 or RHTO_02964. Included by getModelFromHomology
- H2O + 1-phosphatidyl-1D-myo-inositol 3,5-bisphosphate (1-18:0, 2-18:1) → phosphate + 1-phosphatidyl-1D-myo-inositol 3-phosphate (1-18:0, 2-18:1) in the cell envelope. PI 3,5-P2 phosphatase (1-18:0, 2-18:1), cell envelope (EC 3.1.3.-, 3.1.3.36), encoded by RHTO_02876 or RHTO_02964. Included by getModelFromHomology
- H2O + 1-phosphatidyl-1D-myo-inositol 3-phosphate (1-18:0, 2-18:1) → 1-phosphatidyl-1D-myo-inositol (1-18:0, 2-18:1) + phosphate in the cell envelope. PI 3-P phosphatase (1-18:0, 2-18:1), cell envelope (EC 3.1.3.-, 3.1.3.36), encoded by RHTO_02876 or RHTO_02964. Included by getModelFromHomology
- ATP + 1-phosphatidyl-1D-myo-inositol (1-18:0, 2-18:1) → H+ + ADP + 1-phosphatidyl-1D-myo-inositol 4-phosphate (1-18:0, 2-18:1) in the cell envelope. phosphatidylinositol 4-kinase (1-18:0, 2-18:1), cell envelope (EC 2.7.1.67), encoded by RHTO_02338 or RHTO_02780 or RHTO_03971. Included by getModelFromHomology
- ATP + 1-phosphatidyl-1D-myo-inositol 4-phosphate (1-18:0, 2-18:1) → H+ + ADP + 1-phosphatidyl-1D-myo-inositol 4,5-bisphosphate (1-18:0, 2-18:1) in the cell envelope. PI 4-P 5-kinase (1-18:0, 2-18:1), cell envelope (EC 2.7.1.68), encoded by RHTO_00646. Included by getModelFromHomology
- 1-phosphatidyl-1D-myo-inositol 4,5-bisphosphate (1-18:0, 2-18:1) + H2O → 1-phosphatidyl-1D-myo-inositol 4-phosphate (1-18:0, 2-18:1) + phosphate in the cell envelope. PI 4,5-P2 phosphatase (1-18:0, 2-18:1), cell envelope (EC 3.1.3.-, 3.1.3.36), encoded by RHTO_02876 or RHTO_02964. Included by getModelFromHomology
- 1-phosphatidyl-1D-myo-inositol 4-phosphate (1-18:0, 2-18:1) + H2O → 1-phosphatidyl-1D-myo-inositol (1-18:0, 2-18:1) + phosphate in the cell envelope. PI 4-P phosphatase (1-18:0, 2-18:1), cell envelope (EC 3.1.3.-, 3.1.3.36), encoded by RHTO_02876 or RHTO_02964. Included by getModelFromHomology
- H2O + 1-phosphatidyl-1D-myo-inositol 3,5-bisphosphate (1-18:1, 2-18:1) → phosphate + 1-phosphatidyl-1D-myo-inositol 3-phosphate (1-18:1, 2-18:1) in the cell envelope. PI 3,5-P2 phosphatase (1-18:1, 2-18:1), cell envelope (EC 3.1.3.-, 3.1.3.36), encoded by RHTO_02876 or RHTO_02964. Included by getModelFromHomology
- H2O + 1-phosphatidyl-1D-myo-inositol 3-phosphate (1-18:1, 2-18:1) → 1-phosphatidyl-1D-myo-inositol (1-18:1, 2-18:1) + phosphate in the cell envelope. PI 3-P phosphatase (1-18:1, 2-18:1), cell envelope (EC 3.1.3.-, 3.1.3.36), encoded by RHTO_02876 or RHTO_02964. Included by getModelFromHomology
- ATP + 1-phosphatidyl-1D-myo-inositol (1-18:1, 2-18:1) → H+ + ADP + 1-phosphatidyl-1D-myo-inositol 4-phosphate (1-18:1, 2-18:1) in the cell envelope. phosphatidylinositol 4-kinase (1-18:1, 2-18:1), cell envelope (EC 2.7.1.67), encoded by RHTO_02338 or RHTO_02780 or RHTO_03971. Included by getModelFromHomology
- ATP + 1-phosphatidyl-1D-myo-inositol 4-phosphate (1-18:1, 2-18:1) → H+ + ADP + 1-phosphatidyl-1D-myo-inositol 4,5-bisphosphate (1-18:1, 2-18:1) in the cell envelope. PI 4-P 5-kinase (1-18:1, 2-18:1), cell envelope (EC 2.7.1.68), encoded by RHTO_00646. Included by getModelFromHomology
- 1-phosphatidyl-1D-myo-inositol 4,5-bisphosphate (1-18:1, 2-18:1) + H2O → 1-phosphatidyl-1D-myo-inositol 4-phosphate (1-18:1, 2-18:1) + phosphate in the cell envelope. PI 4,5-P2 phosphatase (1-18:1, 2-18:1), cell envelope (EC 3.1.3.-, 3.1.3.36), encoded by RHTO_02876 or RHTO_02964. Included by getModelFromHomology
- 1-phosphatidyl-1D-myo-inositol 4-phosphate (1-18:1, 2-18:1) + H2O → 1-phosphatidyl-1D-myo-inositol (1-18:1, 2-18:1) + phosphate in the cell envelope. PI 4-P phosphatase (1-18:1, 2-18:1), cell envelope (EC 3.1.3.-, 3.1.3.36), encoded by RHTO_02876 or RHTO_02964. Included by getModelFromHomology
- H2O + 1-phosphatidyl-1D-myo-inositol 3,5-bisphosphate (1-16:0, 2-16:1) → phosphate + 1-phosphatidyl-1D-myo-inositol 3-phosphate (1-16:0, 2-16:1) in the cytoplasm. PI 3,5-P2 phosphatase (1-16:0, 2-16:1), cytoplasm (EC 3.1.3.-, 3.1.3.36), encoded by RHTO_02876 or RHTO_02964. Included by getModelFromHomology
- H2O + 1-phosphatidyl-1D-myo-inositol 3-phosphate (1-16:0, 2-16:1) → phosphate + 1-phosphatidyl-1D-myo-inositol (1-16:0, 2-16:1) in the cytoplasm. PI 3-P phosphatase (1-16:0, 2-16:1), cytoplasm (EC 3.1.3.-, 3.1.3.36, 3.1.3.64), encoded by RHTO_02876 or RHTO_02964 or RHTO_07005. Included by getModelFromHomology
- H2O + 1-phosphatidyl-1D-myo-inositol 3,5-bisphosphate (1-16:1, 2-16:1) → phosphate + 1-phosphatidyl-1D-myo-inositol 3-phosphate (1-16:1, 2-16:1) in the cytoplasm. PI 3,5-P2 phosphatase (1-16:1, 2-16:1), cytoplasm (EC 3.1.3.-, 3.1.3.36), encoded by RHTO_02876 or RHTO_02964. Included by getModelFromHomology
- H2O + 1-phosphatidyl-1D-myo-inositol 3-phosphate (1-16:1, 2-16:1) → phosphate + 1-phosphatidyl-1D-myo-inositol (1-16:1, 2-16:1) in the cytoplasm. PI 3-P phosphatase (1-16:1, 2-16:1), cytoplasm (EC 3.1.3.-, 3.1.3.36, 3.1.3.64), encoded by RHTO_02876 or RHTO_02964 or RHTO_07005. Included by getModelFromHomology
- H2O + 1-phosphatidyl-1D-myo-inositol 3,5-bisphosphate (1-18:0, 2-16:1) → phosphate + 1-phosphatidyl-1D-myo-inositol 3-phosphate (1-18:0, 2-16:1) in the cytoplasm. PI 3,5-P2 phosphatase (1-18:0, 2-16:1), cytoplasm (EC 3.1.3.-, 3.1.3.36), encoded by RHTO_02876 or RHTO_02964. Included by getModelFromHomology
- H2O + 1-phosphatidyl-1D-myo-inositol 3-phosphate (1-18:0, 2-16:1) → phosphate + 1-phosphatidyl-1D-myo-inositol (1-18:0, 2-16:1) in the cytoplasm. PI 3-P phosphatase (1-18:0, 2-16:1), cytoplasm (EC 3.1.3.-, 3.1.3.36, 3.1.3.64), encoded by RHTO_02876 or RHTO_02964 or RHTO_07005. Included by getModelFromHomology
- H2O + 1-phosphatidyl-1D-myo-inositol 3,5-bisphosphate (1-18:1, 2-16:1) → phosphate + 1-phosphatidyl-1D-myo-inositol 3-phosphate (1-18:1, 2-16:1) in the cytoplasm. PI 3,5-P2 phosphatase (1-18:1, 2-16:1), cytoplasm (EC 3.1.3.-, 3.1.3.36), encoded by RHTO_02876 or RHTO_02964. Included by getModelFromHomology
- H2O + 1-phosphatidyl-1D-myo-inositol 3-phosphate (1-18:1, 2-16:1) → phosphate + 1-phosphatidyl-1D-myo-inositol (1-18:1, 2-16:1) in the cytoplasm. PI 3-P phosphatase (1-18:1, 2-16:1), cytoplasm (EC 3.1.3.-, 3.1.3.36, 3.1.3.64), encoded by RHTO_02876 or RHTO_02964 or RHTO_07005. Included by getModelFromHomology
- H2O + 1-phosphatidyl-1D-myo-inositol 3,5-bisphosphate (1-16:0, 2-18:1) → phosphate + 1-phosphatidyl-1D-myo-inositol 3-phosphate (1-16:0, 2-18:1) in the cytoplasm. PI 3,5-P2 phosphatase (1-16:0, 2-18:1), cytoplasm (EC 3.1.3.-, 3.1.3.36), encoded by RHTO_02876 or RHTO_02964. Included by getModelFromHomology
- H2O + 1-phosphatidyl-1D-myo-inositol 3-phosphate (1-16:0, 2-18:1) → phosphate + 1-phosphatidyl-1D-myo-inositol (1-16:0, 2-18:1) in the cytoplasm. PI 3-P phosphatase (1-16:0, 2-18:1), cytoplasm (EC 3.1.3.-, 3.1.3.36, 3.1.3.64), encoded by RHTO_02876 or RHTO_02964 or RHTO_07005. Included by getModelFromHomology
- H2O + 1-phosphatidyl-1D-myo-inositol 3,5-bisphosphate (1-16:1, 2-18:1) → phosphate + 1-phosphatidyl-1D-myo-inositol 3-phosphate (1-16:1, 2-18:1) in the cytoplasm. PI 3,5-P2 phosphatase (1-16:1, 2-18:1), cytoplasm (EC 3.1.3.-, 3.1.3.36), encoded by RHTO_02876 or RHTO_02964. Included by getModelFromHomology
- H2O + 1-phosphatidyl-1D-myo-inositol 3-phosphate (1-16:1, 2-18:1) → phosphate + 1-phosphatidyl-1D-myo-inositol (1-16:1, 2-18:1) in the cytoplasm. PI 3-P phosphatase (1-16:1, 2-18:1), cytoplasm (EC 3.1.3.-, 3.1.3.36, 3.1.3.64), encoded by RHTO_02876 or RHTO_02964 or RHTO_07005. Included by getModelFromHomology
- H2O + 1-phosphatidyl-1D-myo-inositol 3,5-bisphosphate (1-18:0, 2-18:1) → phosphate + 1-phosphatidyl-1D-myo-inositol 3-phosphate (1-18:0, 2-18:1) in the cytoplasm. PI 3,5-P2 phosphatase (1-18:0, 2-18:1), cytoplasm (EC 3.1.3.-, 3.1.3.36), encoded by RHTO_02876 or RHTO_02964. Included by getModelFromHomology
- H2O + 1-phosphatidyl-1D-myo-inositol 3-phosphate (1-18:0, 2-18:1) → phosphate + 1-phosphatidyl-1D-myo-inositol (1-18:0, 2-18:1) in the cytoplasm. PI 3-P phosphatase (1-18:0, 2-18:1), cytoplasm (EC 3.1.3.-, 3.1.3.36, 3.1.3.64), encoded by RHTO_02876 or RHTO_02964 or RHTO_07005. Included by getModelFromHomology
- H2O + 1-phosphatidyl-1D-myo-inositol 3,5-bisphosphate (1-18:1, 2-18:1) → phosphate + 1-phosphatidyl-1D-myo-inositol 3-phosphate (1-18:1, 2-18:1) in the cytoplasm. PI 3,5-P2 phosphatase (1-18:1, 2-18:1), cytoplasm (EC 3.1.3.-, 3.1.3.36), encoded by RHTO_02876 or RHTO_02964. Included by getModelFromHomology
- H2O + 1-phosphatidyl-1D-myo-inositol 3-phosphate (1-18:1, 2-18:1) → phosphate + 1-phosphatidyl-1D-myo-inositol (1-18:1, 2-18:1) in the cytoplasm. PI 3-P phosphatase (1-18:1, 2-18:1), cytoplasm (EC 3.1.3.-, 3.1.3.36, 3.1.3.64), encoded by RHTO_02876 or RHTO_02964 or RHTO_07005. Included by getModelFromHomology
- H2O + 1-phosphatidyl-1D-myo-inositol 4,5-bisphosphate (1-16:0, 2-16:1) → phosphate + 1-phosphatidyl-1D-myo-inositol 4-phosphate (1-16:0, 2-16:1) in the cytoplasm. PI 4,5-P2 phosphatase (1-16:0, 2-16:1), cytoplasm (EC 3.1.3.-, 3.1.3.36), encoded by RHTO_02876 or RHTO_02964. Included by getModelFromHomology
- H2O + 1-phosphatidyl-1D-myo-inositol 4-phosphate (1-16:0, 2-16:1) → phosphate + 1-phosphatidyl-1D-myo-inositol (1-16:0, 2-16:1) in the cytoplasm. PI 4-P phosphatase (1-16:0, 2-16:1), cytoplasm (EC 3.1.3.-, 3.1.3.36), encoded by RHTO_02876 or RHTO_02964. Included by getModelFromHomology
- H2O + 1-phosphatidyl-1D-myo-inositol 4,5-bisphosphate (1-16:1, 2-16:1) → phosphate + 1-phosphatidyl-1D-myo-inositol 4-phosphate (1-16:1, 2-16:1) in the cytoplasm. PI 4,5-P2 phosphatase (1-16:1, 2-16:1), cytoplasm (EC 3.1.3.-, 3.1.3.36), encoded by RHTO_02876 or RHTO_02964. Included by getModelFromHomology
- H2O + 1-phosphatidyl-1D-myo-inositol 4-phosphate (1-16:1, 2-16:1) → phosphate + 1-phosphatidyl-1D-myo-inositol (1-16:1, 2-16:1) in the cytoplasm. PI 4-P phosphatase (1-16:1, 2-16:1), cytoplasm (EC 3.1.3.-, 3.1.3.36), encoded by RHTO_02876 or RHTO_02964. Included by getModelFromHomology
- H2O + 1-phosphatidyl-1D-myo-inositol 4,5-bisphosphate (1-18:0, 2-16:1) → phosphate + 1-phosphatidyl-1D-myo-inositol 4-phosphate (1-18:0, 2-16:1) in the cytoplasm. PI 4,5-P2 phosphatase (1-18:0, 2-16:1), cytoplasm (EC 3.1.3.-, 3.1.3.36), encoded by RHTO_02876 or RHTO_02964. Included by getModelFromHomology
- H2O + 1-phosphatidyl-1D-myo-inositol 4-phosphate (1-18:0, 2-16:1) → phosphate + 1-phosphatidyl-1D-myo-inositol (1-18:0, 2-16:1) in the cytoplasm. PI 4-P phosphatase (1-18:0, 2-16:1), cytoplasm (EC 3.1.3.-, 3.1.3.36), encoded by RHTO_02876 or RHTO_02964. Included by getModelFromHomology
- H2O + 1-phosphatidyl-1D-myo-inositol 4,5-bisphosphate (1-18:1, 2-16:1) → phosphate + 1-phosphatidyl-1D-myo-inositol 4-phosphate (1-18:1, 2-16:1) in the cytoplasm. PI 4,5-P2 phosphatase (1-18:1, 2-16:1), cytoplasm (EC 3.1.3.-, 3.1.3.36), encoded by RHTO_02876 or RHTO_02964. Included by getModelFromHomology
- H2O + 1-phosphatidyl-1D-myo-inositol 4-phosphate (1-18:1, 2-16:1) → phosphate + 1-phosphatidyl-1D-myo-inositol (1-18:1, 2-16:1) in the cytoplasm. PI 4-P phosphatase (1-18:1, 2-16:1), cytoplasm (EC 3.1.3.-, 3.1.3.36), encoded by RHTO_02876 or RHTO_02964. Included by getModelFromHomology
- H2O + 1-phosphatidyl-1D-myo-inositol 4,5-bisphosphate (1-16:0, 2-18:1) → phosphate + 1-phosphatidyl-1D-myo-inositol 4-phosphate (1-16:0, 2-18:1) in the cytoplasm. PI 4,5-P2 phosphatase (1-16:0, 2-18:1), cytoplasm (EC 3.1.3.-, 3.1.3.36), encoded by RHTO_02876 or RHTO_02964. Included by getModelFromHomology
- H2O + 1-phosphatidyl-1D-myo-inositol 4-phosphate (1-16:0, 2-18:1) → phosphate + 1-phosphatidyl-1D-myo-inositol (1-16:0, 2-18:1) in the cytoplasm. PI 4-P phosphatase (1-16:0, 2-18:1), cytoplasm (EC 3.1.3.-, 3.1.3.36), encoded by RHTO_02876 or RHTO_02964. Included by getModelFromHomology
- H2O + 1-phosphatidyl-1D-myo-inositol 4,5-bisphosphate (1-16:1, 2-18:1) → phosphate + 1-phosphatidyl-1D-myo-inositol 4-phosphate (1-16:1, 2-18:1) in the cytoplasm. PI 4,5-P2 phosphatase (1-16:1, 2-18:1), cytoplasm (EC 3.1.3.-, 3.1.3.36), encoded by RHTO_02876 or RHTO_02964. Included by getModelFromHomology
- H2O + 1-phosphatidyl-1D-myo-inositol 4-phosphate (1-16:1, 2-18:1) → phosphate + 1-phosphatidyl-1D-myo-inositol (1-16:1, 2-18:1) in the cytoplasm. PI 4-P phosphatase (1-16:1, 2-18:1), cytoplasm (EC 3.1.3.-, 3.1.3.36), encoded by RHTO_02876 or RHTO_02964. Included by getModelFromHomology
- H2O + 1-phosphatidyl-1D-myo-inositol 4,5-bisphosphate (1-18:0, 2-18:1) → phosphate + 1-phosphatidyl-1D-myo-inositol 4-phosphate (1-18:0, 2-18:1) in the cytoplasm. PI 4,5-P2 phosphatase (1-18:0, 2-18:1), cytoplasm (EC 3.1.3.-, 3.1.3.36), encoded by RHTO_02876 or RHTO_02964. Included by getModelFromHomology
- H2O + 1-phosphatidyl-1D-myo-inositol 4-phosphate (1-18:0, 2-18:1) → phosphate + 1-phosphatidyl-1D-myo-inositol (1-18:0, 2-18:1) in the cytoplasm. PI 4-P phosphatase (1-18:0, 2-18:1), cytoplasm (EC 3.1.3.-, 3.1.3.36), encoded by RHTO_02876 or RHTO_02964. Included by getModelFromHomology
- H2O + 1-phosphatidyl-1D-myo-inositol 4,5-bisphosphate (1-18:1, 2-18:1) → phosphate + 1-phosphatidyl-1D-myo-inositol 4-phosphate (1-18:1, 2-18:1) in the cytoplasm. PI 4,5-P2 phosphatase (1-18:1, 2-18:1), cytoplasm (EC 3.1.3.-, 3.1.3.36), encoded by RHTO_02876 or RHTO_02964. Included by getModelFromHomology
- H2O + 1-phosphatidyl-1D-myo-inositol 4-phosphate (1-18:1, 2-18:1) → phosphate + 1-phosphatidyl-1D-myo-inositol (1-18:1, 2-18:1) in the cytoplasm. PI 4-P phosphatase (1-18:1, 2-18:1), cytoplasm (EC 3.1.3.-, 3.1.3.36), encoded by RHTO_02876 or RHTO_02964. Included by getModelFromHomology
- H2O + 1-phosphatidyl-1D-myo-inositol 4,5-bisphosphate (1-16:0, 2-16:1) → phosphate + 1-phosphatidyl-1D-myo-inositol 4-phosphate (1-16:0, 2-16:1) in the endoplasmic reticulum membrane. PI 4,5-P2 phosphatase (1-16:0, 2-16:1), ER membrane (EC 3.1.3.36), encoded by RHTO_03165. Included by getModelFromHomology
- H2O + 1-phosphatidyl-1D-myo-inositol 4-phosphate (1-16:0, 2-16:1) → phosphate + 1-phosphatidyl-1D-myo-inositol (1-16:0, 2-16:1) in the endoplasmic reticulum membrane. PI 4-P phosphatase (1-16:0, 2-16:1), ER membrane (EC 3.1.3.-), encoded by RHTO_03093 or RHTO_06596. Included by getModelFromHomology
- H2O + 1-phosphatidyl-1D-myo-inositol 4,5-bisphosphate (1-16:1, 2-16:1) → phosphate + 1-phosphatidyl-1D-myo-inositol 4-phosphate (1-16:1, 2-16:1) in the endoplasmic reticulum membrane. PI 4,5-P2 phosphatase (1-16:1, 2-16:1), ER membrane (EC 3.1.3.36), encoded by RHTO_03165. Included by getModelFromHomology
- H2O + 1-phosphatidyl-1D-myo-inositol 4-phosphate (1-16:1, 2-16:1) → phosphate + 1-phosphatidyl-1D-myo-inositol (1-16:1, 2-16:1) in the endoplasmic reticulum membrane. PI 4-P phosphatase (1-16:1, 2-16:1), ER membrane (EC 3.1.3.-), encoded by RHTO_03093 or RHTO_06596. Included by getModelFromHomology
- H2O + 1-phosphatidyl-1D-myo-inositol 4,5-bisphosphate (1-18:0, 2-16:1) → phosphate + 1-phosphatidyl-1D-myo-inositol 4-phosphate (1-18:0, 2-16:1) in the endoplasmic reticulum membrane. PI 4,5-P2 phosphatase (1-18:0, 2-16:1), ER membrane (EC 3.1.3.36), encoded by RHTO_03165. Included by getModelFromHomology
- H2O + 1-phosphatidyl-1D-myo-inositol 4-phosphate (1-18:0, 2-16:1) → phosphate + 1-phosphatidyl-1D-myo-inositol (1-18:0, 2-16:1) in the endoplasmic reticulum membrane. PI 4-P phosphatase (1-18:0, 2-16:1), ER membrane (EC 3.1.3.-), encoded by RHTO_03093 or RHTO_06596. Included by getModelFromHomology
- H2O + 1-phosphatidyl-1D-myo-inositol 4,5-bisphosphate (1-18:1, 2-16:1) → phosphate + 1-phosphatidyl-1D-myo-inositol 4-phosphate (1-18:1, 2-16:1) in the endoplasmic reticulum membrane. PI 4,5-P2 phosphatase (1-18:1, 2-16:1), ER membrane (EC 3.1.3.36), encoded by RHTO_03165. Included by getModelFromHomology
- H2O + 1-phosphatidyl-1D-myo-inositol 4-phosphate (1-18:1, 2-16:1) → phosphate + 1-phosphatidyl-1D-myo-inositol (1-18:1, 2-16:1) in the endoplasmic reticulum membrane. PI 4-P phosphatase (1-18:1, 2-16:1), ER membrane (EC 3.1.3.-), encoded by RHTO_03093 or RHTO_06596. Included by getModelFromHomology
- H2O + 1-phosphatidyl-1D-myo-inositol 4,5-bisphosphate (1-16:0, 2-18:1) → phosphate + 1-phosphatidyl-1D-myo-inositol 4-phosphate (1-16:0, 2-18:1) in the endoplasmic reticulum membrane. PI 4,5-P2 phosphatase (1-16:0, 2-18:1), ER membrane (EC 3.1.3.36), encoded by RHTO_03165. Included by getModelFromHomology
- H2O + 1-phosphatidyl-1D-myo-inositol 4-phosphate (1-16:0, 2-18:1) → phosphate + 1-phosphatidyl-1D-myo-inositol (1-16:0, 2-18:1) in the endoplasmic reticulum membrane. PI 4-P phosphatase (1-16:0, 2-18:1), ER membrane (EC 3.1.3.-), encoded by RHTO_03093 or RHTO_06596. Included by getModelFromHomology
- H2O + 1-phosphatidyl-1D-myo-inositol 4,5-bisphosphate (1-16:1, 2-18:1) → phosphate + 1-phosphatidyl-1D-myo-inositol 4-phosphate (1-16:1, 2-18:1) in the endoplasmic reticulum membrane. PI 4,5-P2 phosphatase (1-16:1, 2-18:1), ER membrane (EC 3.1.3.36), encoded by RHTO_03165. Included by getModelFromHomology
- H2O + 1-phosphatidyl-1D-myo-inositol 4-phosphate (1-16:1, 2-18:1) → phosphate + 1-phosphatidyl-1D-myo-inositol (1-16:1, 2-18:1) in the endoplasmic reticulum membrane. PI 4-P phosphatase (1-16:1, 2-18:1), ER membrane (EC 3.1.3.-), encoded by RHTO_03093 or RHTO_06596. Included by getModelFromHomology
- H2O + 1-phosphatidyl-1D-myo-inositol 4,5-bisphosphate (1-18:0, 2-18:1) → phosphate + 1-phosphatidyl-1D-myo-inositol 4-phosphate (1-18:0, 2-18:1) in the endoplasmic reticulum membrane. PI 4,5-P2 phosphatase (1-18:0, 2-18:1), ER membrane (EC 3.1.3.36), encoded by RHTO_03165. Included by getModelFromHomology
- H2O + 1-phosphatidyl-1D-myo-inositol 4-phosphate (1-18:0, 2-18:1) → phosphate + 1-phosphatidyl-1D-myo-inositol (1-18:0, 2-18:1) in the endoplasmic reticulum membrane. PI 4-P phosphatase (1-18:0, 2-18:1), ER membrane (EC 3.1.3.-), encoded by RHTO_03093 or RHTO_06596. Included by getModelFromHomology
- H2O + 1-phosphatidyl-1D-myo-inositol 4,5-bisphosphate (1-18:1, 2-18:1) → phosphate + 1-phosphatidyl-1D-myo-inositol 4-phosphate (1-18:1, 2-18:1) in the endoplasmic reticulum membrane. PI 4,5-P2 phosphatase (1-18:1, 2-18:1), ER membrane (EC 3.1.3.36), encoded by RHTO_03165. Included by getModelFromHomology
- H2O + 1-phosphatidyl-1D-myo-inositol 4-phosphate (1-18:1, 2-18:1) → phosphate + 1-phosphatidyl-1D-myo-inositol (1-18:1, 2-18:1) in the endoplasmic reticulum membrane. PI 4-P phosphatase (1-18:1, 2-18:1), ER membrane (EC 3.1.3.-), encoded by RHTO_03093 or RHTO_06596. Included by getModelFromHomology